A lipid-related gene of Rattus norvegicus (LIPID MAPS Proteome Database).

EC Number: 2.4.2.8;
Summary: catalyzes the conversion of IMP and diphosphate to hypoxanthine and 5-phospho-alpha-D-ribose 1-diphosphate [RGD, Feb 2006]
Catalytic Activity: GMP + diphosphate = guanine + 5-phospho-alpha- D-ribose 1-diphosphate.
Catalytic Activity: IMP + diphosphate = hypoxanthine + 5-phospho- alpha-D-ribose 1-diphosphate.
Cofactor: Name=Mg(2+); Xref=ChEBI:CHEBI:18420; Evidence= ; Note=Binds 2 magnesium ions per subunit. The magnesium ions are essentially bound to the substrate and have few direct interactions with the protein. ;
Function: Converts guanine to guanosine monophosphate, and hypoxanthine to inosine monophosphate. Transfers the 5- phosphoribosyl group from 5-phosphoribosylpyrophosphate onto the purine. Plays a central role in the generation of purine nucleotides through the purine salvage pathway (By similarity)
Pathway: Purine metabolism; IMP biosynthesis via salvage pathway; IMP from hypoxanthine: step 1/1.
Similarity: Belongs to the purine/pyrimidine phosphoribosyltransferase family
Subcellular Location: Cytoplasm.
Subunit: Homotetramer
KEGG pathways: Drug metabolism - other enzymes; Metabolic pathways; Purine metabolism
Reactome pathways: Metabolism; Metabolism of nucleotides; Purine metabolism; Purine salvage
GO function: guanine phosphoribosyltransferase activity (ISS); hypoxanthine phosphoribosyltransferase activity (IDA); magnesium ion binding (IBA); nucleotide binding (IEA)
GO process: adenine salvage (IBA); brain development (IEP); cellular response to insulin stimulus (IEP); GMP catabolic process (ISS); GMP salvage (IBA); guanine salvage (ISS); hypoxanthine metabolic process (IDA); hypoxanthine salvage (ISS); IMP metabolic process (ISS); IMP salvage (IBA); purine ribonucleoside salvage (IBA); spermatogenesis (IEP)
GO component: cytosol (IBA)
Domains: Hxn_phspho_trans; Phosphoribosyltransferase domain; Phosphoribosyltransferase-like

Name of this entry: Hprt1, hypoxanthine phosphoribosyltransferase 1 (Rattus norvegicus).